Candidate Homo sapiens genes, from OCR of the figure and alias matching: C2

Caption: PGE-dependent retrograde control of nuclear gene expression. (A) In green tissues where chloroplast biogenesis is completed, PEP is responsible for the transcription of most plastid-encoded genes (including all PhAPGs: photosynthesis-associated plastid genes), while NEP mainly transcribes the rpoB/C1/C2 operon and a few genes containing only NEP promoters (e.g. accD, the only plastid-encoded gene involved in fatty acid metabolism). Positive regulators such as HY5 and GLKs activate PhANG transcription, the resulting mRNAs are translated in the cytosol and the protein products imported into chloroplasts through the TOC-TIC apparatus. GUN1 has no function at this stage and is rapidly degraded by the Clp protease upon import through the action of the chaperone ClpC1 (). Chloroplast-derived redox signals related to PET activity regulate cytosolic mRNA stability by promoting the translation of specific mRNAs (e.g. Fed-1), thus preventing their ribonucleolytic degradation (). The light green ribosomes denote translation of PhAPGs in the chloroplast, the dark green ribosomes represent the translation of PhANGs in the cytosol. (B) When PGE is impaired (e.g. upon inhibition of translation with Lin), GUN1 interacts with cpHSC70-1, a motor protein of the TIC complex, and facilitates import of plastid-targeted proteins to maintain proteostasis of the plastid under stressful conditions (and preventing aberrant accumulation of preproteins in the cytosol). GUN1 clients (i.e. proteins whose import is GUN1-dependent) include proteins involved in various steps of plastid protein metabolism, and several enzymes of the TPB pathway (, ). In the absence of GUN1, unimported preproteins accumulate in the cytosol, where their presence causes folding stress and triggers the accumulation of the cytosolic HSP90/HSP70 chaperone complex, which, in turn, derepresses PhANG expression. Thus, HSP90 activity is positively correlated with PhANG expression (), and may act by either activating positive or inhibiting negative transcriptional regulators in the nucleus. PhANGs and ribosomal proteins were shown to be regulated translationally (e.g. RBCS and LHCA4 are translationally repressed upon Lin treatment) and/or post-translationally either in a GUN1-dependent or independent manner (). GUN1 was also reported to be able to directly bind NEP to promote the expression of NEP-dependent genes (), although this possible function is likely independent of the gun phenotype of gun1 mutants. The gray ribosomes denote the translation of house-keeping genes in the plastid, the dark green ribosomes represent the translation of PhANGs in the cytosol.
Paper: GUN control in retrograde signaling: How GENOMES UNCOUPLED proteins adjust nuclear gene expression to plastid biogenesis. Guo-Zhang Wu, et al. Plant Cell. 2021 Mar;33(3):457-474. PMC8136882, F2
Pathway figure: GUN control in retrograde signaling: How GENOMES UNCOUPLED proteins adjust nuclear gene expression to plastid biogenesis
